Pathway: UMP biosynthesis via de novo pathway
Organism: Aureobasidium pullulans (Black yeast) (Pullularia pullulans)

Class: Pyrimidine metabolism

Sub-pathway: UMP from orotate
Step 2 of 2: Orotidine 5'-phosphate decarboxylase, gene URA3, UniProt Q9P8X9, EC 4.1.1.23
  orotidine 5'-phosphate + H(+) = UMP + CO2 [RHEA:11596]
